MNXR117607: phosphonoacetaldehyde transaminase

Reaction: (2-aminoethyl)phosphonate + a deaminated amine donor = an aminated amino group donor + phosphonoacetaldehyde
Not balanced or not checked.
Compounds:
- (2-aminoethyl)phosphonate (MNXM1692; chebi:57418), C2H8NO3P, charge 0, SMILES [NH3+]CCP(=O)([O-])O
- a deaminated amine donor (named as in the source reaction)
- an aminated amino group donor (MNXM4466; metacycM:Aminated-Amine-Donors), H6N*, charge 1, SMILES [H][*]([H])([H])[N+]([H])([H])[H]
- phosphonoacetaldehyde (MNXM803; chebi:58383), C2H4O4P, charge -1, SMILES O=CCP(=O)([O-])O

The same reaction in each source database:
- ModelSEED rxn22969 (phosphonoacetaldehyde transaminase; RXN-12524.c): Phosphonoacetaldehyde + Aminated-Amine-Donors = Ciliatine + Deaminated-Amine-Donors
